Caption: (A) Planktonic, free-swimming cells are flagellated, have low c-di-GMP, and, as a result of low sensitivity to QSSMs, exhibit low virulence even when a quorum is reached. Upon encountering a host cell surface, flagellum-mediated surface sensing leads to a rapid increase in c-di-GMP, although virulence remains low in reversibly attached cells. (B) Once cells commit to a surface and become irreversibly attached, virulence is further induced via type IV pili-mediated cAMP production. Vfr binds cAMP, activating the transcription of Vfr-regulated virulence genes, including those of the T2SS and T3SS. Virulence factors secreted by the T2SS include the elastases LasA and LasB, the protease, alkaline protease A, exotoxin A, and pyocyanin, while the T3SS secretes various cytotoxins directly into host cells. Vfr also regulates the LasR QS system, as well as the adhesin, PilY1, such that both LasR and PilY1 are up-regulated upon surface attachment. Surface-attached cells demonstrate increased sensitivity to the las QSSMs, causing LasR targets to be more strongly induced. LasR and PilY1 are also important for mediating surface-induced cytotoxicity via their effect on the pqsABCD operon and production of the AQs, including HHQ. PilY1, as well as the Wsp surface-sensing pathway, lead to signalling cascades that result in increased c-di-GMP. (C) Eventually, once c-di-GMP is sufficiently high, surface-committed cells start to form microcolonies and biofilms. At this stage, the bacteria lose their motility, down-regulate, or lose many of their host-directed virulence mechanisms, such as the T3SS and the lasR QS system, and upregulate the T6SS, important for inter-bacterial competition. Figure created on BioRender.com.
Paper: Sub-Inhibitory Antibiotic Exposure and Virulence in Pseudomonas aeruginosa. Charlotte Nolan, et al. Antibiotics (Basel). 2021 Nov;10(11):1393. PMC8615142, F1
Pathway figure: Sub-Inhibitory Antibiotic Exposure and Virulence in Pseudomonas aeruginosa
